A KEGG ortholog group

Reactions catalysed:
ATP + Shikimate <=> ADP + Shikimate 3-phosphate (R02412)
2-Dehydro-3-deoxy-D-arabino-heptonate 7-phosphate <=> 3-Dehydroquinate + Orthophosphate (R03083)

Pathways:
Phenylalanine, tyrosine and tryptophan biosynthesis (map00400)
Metabolic pathways (map01100)
Biosynthesis of secondary metabolites (map01110)
Biosynthesis of amino acids (map01230)

Modules:
Shikimate pathway, phosphoenolpyruvate + erythrose-4P => chorismate (M00022)

Functional classification:
Enzymes > 2. Transferases > 2.7  Transferring phosphorus-containing groups > 2.7.1  Phosphotransferases with an alcohol group as acceptor > 2.7.1.71  shikimate kinase
Enzymes > 4. Lyases > 4.2  Carbon-oxygen lyases > 4.2.3  Acting on phosphates > 4.2.3.4  3-dehydroquinate synthase

The ortholog described above: shikimate kinase / 3-dehydroquinate synthase
KEGG ortholog K13829
Symbol: aroKB
EC: 2.7.1.71, 4.2.3.4

Cross-references:
COG: COG0703 COG0337
GO: 0004765 0003856
